MNXR120263: aureobasidin A synthetase

Reaction: L-leucine (MNXM1106761) + an R-Hmp-MeVal-Phe-MePhe-Pro-alle-MeVal-[acp] (MNXM148187) + ATP (MNXM3) = diphosphate (MNXM11) + an R-Hmp-MeVal-Phe-MePhe-Pro-alle-MeVal-Leu-[acp] (MNXM148188) + H(+) (MNXM1) + AMP (MNXM728294)
Mass and charge balanced.
Compounds:
- L-leucine (MNXM1106761; chebi:57427), C6H13NO2, charge 0, SMILES CC(C)C[C@H]([NH3+])C(=O)[O-]
- an R-Hmp-MeVal-Phe-MePhe-Pro-alle-MeVal-[acp] (MNXM148187; metacycM:CPD-17922), C62H95N9O16PS*2, charge -1, SMILES [*]N[C@@H](COP(=O)([O-])OCC(C)(C)[C@@H](O)C(=O)NCCC(=O)NCCSC(=O)[C@H](C(C)C)N(C)C(=O)[C@@H](NC(=O)[C@@H]1CCCN1C(=O)[C@H](CC1=CC=CC=C1)N(C)C(=O)[C@H](CC1=CC=CC=C1)NC(=O)[C@H](C(C)C)N(C)C(=O)C(O)[C@@H](C)CC)[C@H](C)CC)C([*])=O
- ATP (MNXM3; chebi:30616), C10H12N5O13P3, charge -4, SMILES NC1=NC=NC2=C1N=CN2[C@@H]1O[C@H](COP(=O)([O-])OP(=O)([O-])OP(=O)([O-])[O-])[C@@H](O)[C@H]1O
- diphosphate (MNXM11; chebi:33019), HO7P2, charge -3, SMILES [H]OP(=O)([O-])OP(=O)([O-])[O-]
- an R-Hmp-MeVal-Phe-MePhe-Pro-alle-MeVal-Leu-[acp] (MNXM148188; metacycM:CPD-17923), C68H106N10O17PS*2, charge -1, SMILES [*]N[C@@H](COP(=O)([O-])OCC(C)(C)[C@@H](O)C(=O)NCCC(=O)NCCSC(=O)[C@H](CC(C)C)NC(=O)[C@H](C(C)C)N(C)C(=O)[C@@H](NC(=O)[C@@H]1CCCN1C(=O)[C@H](CC1=CC=CC=C1)N(C)C(=O)[C@H](CC1=CC=CC=C1)NC(=O)[C@H](C(C)C)N(C)C(=O)C(O)[C@@H](C)CC)[C@H](C)CC)C([*])=O
- H(+) (MNXM1; mnx:PROTON), H, charge 1, SMILES [H+]
- AMP (MNXM728294; chebi:456215), C10H12N5O7P, charge -2, SMILES NC1=NC=NC2=C1N=CN2[C@@H]1O[C@H](COP(=O)([O-])[O-])[C@@H](O)[C@H]1O
EC numbers: 6.3.2

The same reaction in each source database:
- MetaCyc RXN-16644 (aureobasidin A synthetase): an R-Hmp-MeVal-Phe-MePhe-Pro-alle-MeVal-[acp] + ATP + L-leucine => an R-Hmp-MeVal-Phe-MePhe-Pro-alle-MeVal-Leu-[acp] + AMP + diphosphate + H+
- ModelSEED rxn47072 (aureobasidin A synthetase): ATP + L-Leucine + CPD-17922 = PPi + AMP + 2 H+ + CPD-17923
